Pathway figure: Taming Radical Pairs in the Crystalline Solid State: Discovery and Total Synthesis of Psychotriadine
Paper: PMC8292139
